Reaction: H2O + 4-(4-Deoxy-beta-D-gluc-4-enuronosyl)-D-galacturonate <-> D-Galacturonate + 5-Dehydro-4-deoxy-D-glucuronate (SABIO-RK)